SBML model, repository sybila/biodivine-boolean-models: Aurora Kinase A in Neuroblastoma

Publication: PMID 26616283

Aurora Kinase A (AURKA) is often overexpressed in neuroblastoma (NB) with poor outcome. The causes of AURKA overexpression in NB are unknown. Here, we describe a gene regulatory network consisting of core regulators of AURKA protein expression and activation during mitosis to identify potential causes. This network was transformed to a dynamic Boolean model. Simulated activation of the serine/threonine protein kinase Greatwall (GWL, encoded by MASTL) that attenuates the pivotal AURKA inhibitor PP2A, predicted stabilization of AURKA. Consistent with this notion, gene set enrichment analysis showed enrichment of mitotic spindle assembly genes and MYCN target genes in NB with high GWL/MASTL expression. In line with the prediction of GWL/MASTL enhancing AURKA, elevated expression of GWL/MASTL was associated with NB risk factors and poor survival of patients. These results establish Boolean network modeling of oncogenic pathways in NB as a useful means for guided discovery in this enigmatic cancer.

Compartments: extracellular; cytosol

Species
- STMNCanAct: symbol S_4; in extracellular; fixed. The concentration of STMN required to regulate PLK1. Protein: Stathmin UniProt ID: P16949 Gene: STMN1 Gene ID: 3925
- GSK3B: symbol S_11; in extracellular; fixed. Glycogen synthase kinase-3 beta Uniprot ID: P49841 Gene Name: GSK3B Gene ID: 2932
- MTCanAct: symbol S_12; in extracellular; fixed. The possible activation of PLK1 by microtubule (MT)
- AJUBA: symbol S_20; in extracellular; fixed. LIM domain-containing protein ajuba/ sprindle pole protein Uniprot ID: Q96IF1 Gene Name: AJUBA Gene ID: 84962
- CDK1CCNBComplex: symbol S_1; in cytosol; initial 0; levels 0-1. CDK1 bound to CCNB Gene Name: CDK1 Gene Name: CCNB1 Protein: G2/mitotic-specific cyclin-B1 Uniprot ID: P14635 Protein: Cyclin-dependent kinase 1 Uniprot ID: P06493 Gene ID: 983 Gene ID: 891
- CDC25B: symbol S_2; in cytosol; initial 0; levels 0-1. M-phase inducer phosphatase 2 Uniprot ID: P30305 Gene Name: CDC25B Gene ID: 994
- MT: symbol S_3; in cytosol; initial 0; levels 0-1. Microtubule
- SpindleAssembly: symbol S_5; in cytosol; initial 0; levels 0-1. mitotic spindle assembly
- ENSA: symbol S_6; in cytosol; initial 0; levels 0-1. Alpha-Endosulfine Uniprot ID: O43768 Gene Name: ENSA Gene ID: 2029
- AURKAActive: symbol S_7; in cytosol; initial 0; levels 0-1. Aurora Kinase A Active Form Uniprot ID: O14965 Gene Name: AURKA Gene ID: 6790
- TPX2: symbol S_8; in cytosol; initial 0; levels 0-1. Targeting protein for Xklp2 / Spindle Protein Uniprot ID: Q9ULW0 Gene Name: TPX2
- BORA: symbol S_9; in cytosol; initial 0; levels 0-1. Protein aurora borealis/ spindle pole protein Uniprot ID: Q6PGQ7 Gene Name: BORA Gene ID: 79866
- AURKAPresent: symbol S_10; in cytosol; initial 0; levels 0-1. Aurora Kinase A presence Gene Name: AURKA Uniprot ID: O14965 Gene ID: 6790
- GWL_MASTL: symbol S_13; in cytosol; initial 0; levels 0-1. Serine/threonine-protein kinase greatwall Uniprot ID: Q96GX5 Gene Name: MASTL Gene ID: 84930
- WEE1: symbol S_14; in cytosol; initial 0; levels 0-1. Wee1-like protein kinase Uniprot ID: P30291 Gene Name: WEE1 Gene ID: 7465
- NEDD9: symbol S_15; in cytosol; initial 0; levels 0-1. Enhancer of filamentation 1/ Spindle Protein Uniprot ID: Q14511 Gene Name: NEDD9 Gene ID: 4739
- STMN: symbol S_16; in cytosol; initial 0; levels 0-1. Stathmin Uniprot ID: P16949 Gene Name: STMN1 Gene ID: 3925
- PLK1: symbol S_17; in cytosol; initial 0; levels 0-1. Serine/threonine-protein kinase PLK1 / polo-like kinase Uniprot ID: P53350 Gene Name: PLK1 Gene ID: 5499
- Cytokinesis: symbol S_18; in cytosol; initial 0; levels 0-1. Last process required for cell cycle division The physical division into two daughter cells
- PP1: symbol S_19; in cytosol; initial 0; levels 0-1. Serine/threonine-protein phosphatase PP1-alpha catalytic subunit Uniprot ID: P62136 Gene Name: PPP1CA Gene ID: 5499
- PP2A: symbol S_21; in cytosol; initial 0; levels 0-1. Serine/threonine-protein phosphatase 2A catalytic subunit alpha isoform Uniprot ID: P67775 Gene Name: PPP2CA Gene ID: 5515
- hCPEB: symbol S_22; in cytosol; initial 0; levels 0-1. Cytoplasmic polyadenylation element-binding protein 1 Uniprot ID: Q9BZB8 Gene Name: CPEB1 Gene ID: 64506
- CentrosomeMat: symbol S_23; in cytosol; initial 0; levels 0-1. Centrosome maturation

Logical rules
- CDK1CCNBComplex: level 1 if S_22 = 1 and not (S_18 = 1) or S_2 = 1 and not (S_18 = 1) or not (S_14 = 1 or S_2 = 1 or S_22 = 1 or S_18 = 1); otherwise 0
   inputs: WEE1 (inhibits), CDC25B (activates), hCPEB (activates), Cytokinesis (inhibits)
   CDC25B and hCPEB activate CDK1CCNBComplex. Cytokinesis inhibits CDK1CCNBComplex and is dominant to CDC25B and hCPEB. CDK1CCNBComplex is active when all positive and negative regulators are inactive. WEE1 inhibits CDK1CCNBComplex but is not dominant to CDC25B and hCPEB.
- CDC25B: level 1 if S_17 = 1 and not (S_18 = 1) or S_7 = 1 and not (S_18 = 1); otherwise 0
   inputs: AURKAActive (activates), PLK1 (activates), Cytokinesis (inhibits)
   AURKAActive and PLK1 activate CDC25B. Cytokinesis inhibit CDC25B and is dominant to AURKAActive and PLK1.
- MT: level 1 if not (S_16 = 1); otherwise 0
   inputs: STMN (inhibits)
   STMN inhibits MT.
- SpindleAssembly: level 1 if S_23 = 1 and not (S_18 = 1); otherwise 0
   inputs: CentrosomeMat (activates), Cytokinesis (inhibits)
   CentrosomeMat activates SpindleAssembly. Cytokinesis inhibits SpindleAssembly and is dominant to CentrosomeMat.
- ENSA: level 1 if S_13 = 1; otherwise 0
   inputs: GWL_MASTL (activates)
   GWL_MASTL activates ENSA.
- AURKAActive: level 1 if S_8 = 1 and S_10 = 1 and not (S_19 = 1 and S_7 = 1) or S_20 = 1 and (S_15 = 1 and S_10 = 1 or S_9 = 1 and S_10 = 1) and not (S_19 = 1 and S_7 = 1); otherwise 0
   inputs: PP1 (inhibits), AURKAActive (activates), TPX2 (activates), NEDD9 (activates), AJUBA (activates), BORA (activates), AURKAPresent (activates)
   PP1 inhibits AURKAActive when is AURKAActive is active and is dominant to AJUBA and PP1. AJUBA activates AURAActive when either BORA and AURKAPresent are active or when NEDD9 and AURKAPresent are active. TPX2 activates AURKAActive when AURKAPresent is active.
- TPX2: level 1 if S_17 = 1; otherwise 0
   inputs: PLK1 (activates)
   PLK1 activates TPX2.
- BORA: level 1 if S_11 = 1 and not (S_17 = 1 and S_18 = 1); otherwise 0
   inputs: GSK3B (activates), PLK1 (inhibits), Cytokinesis (activates)
   GSK3B activates BORA. PLK1 inhibits BORA when cytokinesis is active and is dominant to GSK3B.
- AURKAPresent: level 1 if not (S_21 = 1); otherwise 0
   inputs: PP2A (inhibits)
   PP2A inhibits AURKAPresent.
- GWL_MASTL: level 1 if S_1 = 1 and not (S_21 = 1); otherwise 0
   inputs: PP2A (inhibits), CDK1CCNBComplex (activates)
   CDK1CCNBComplex activates GWL_MASTL. PP2A inhibits GWL_MASTL and is dominant to CDK1CCNBComplex.
- WEE1: level 1 if not (S_17 = 1); otherwise 0
   inputs: PLK1 (inhibits)
   PLK1 inhibits WEE1.
- NEDD9: level 1 if S_7 = 1; otherwise 0
   inputs: AURKAActive (activates)
   AURKAActive activates NEDD9.
- STMN: level 1 if not (S_7 = 1); otherwise 0
   inputs: AURKAActive (inhibits)
   AURKAActive inhibit STMN.
- PLK1: level 1 if S_7 = 1 or S_4 = 1 and not (S_16 = 1) or S_3 = 1 and S_12 = 1; otherwise 0
   inputs: AURKAActive (activates), MT (activates), MTCanAct (activates), STMN (inhibits), STMNCanAct (activates)
   AURKAActive activates PLK1. MT activates PLK1 when MTCanAct is active. STMNCanAct activates PLK1 when STMN is inactive.
- Cytokinesis: level 1 if S_5 = 1 and not (S_23 = 1); otherwise 0
   inputs: SpindleAssembly (activates), CentrosomeMat (inhibits)
   SpindleAssembly activates Cytokinesis. CentrosomeMat inhibits Cytokinesis and is dominant to SpindleAssembly.
- PP1: level 1 if not (S_18 = 1 or S_1 = 1 or S_7 = 1); otherwise 0
   inputs: AURKAActive (inhibits), CDK1CCNBComplex (inhibits), Cytokinesis (inhibits)
   AURKAActive, CDK1CCNBComplex, and Cytokinesis inhibit PP1.
- PP2A: level 1 if S_19 = 1 and not (S_6 = 1); otherwise 0
   inputs: PP1 (activates), ENSA (inhibits)
   PP1 activates PP2A. ENSA inhibit PP2A and is dominant to PP1.
- hCPEB: level 1 if S_7 = 1; otherwise 0
   inputs: AURKAActive (activates)
   AURKAActive activates hCPEB.
- CentrosomeMat: level 1 if S_1 = 1 and not (S_5 = 1); otherwise 0
   inputs: SpindleAssembly (inhibits), CDK1CCNBComplex (activates)
   CDK1CCNBComplex activates CentrosomeMat. SpindleAssembly inhibits CentrosomeMat and is dominant to CDK1CCNBComplex.